Organisms with evidence: Punica granatum, Trichosanthes kirilowii
Source: MetaCyc

Reaction steps:
1. a [glycerolipid]-linoleate + oxygen + 2 ferrocytochrome b5 + 2 H+ => a [glycerolipid]-punicate + 2 ferricytochrome b5 + 2 H2O (EC 1.14.19.16)
   enzyme: (11,14)-linoleoyl desaturase [Punica granatum], encoded by FADX (Q84UB8)
   enzyme: linoleoyl-lipid Δ12 conjugase (11E,13Z-forming), gene not recorded
   enzyme: linoleoyl-lipid delta12 conjugase (11E,13Z-forming) [Trichosanthes kirilowii], encoded by TkFac
   enzyme: linoleoyl-lipid delta12 conjugase (11E,13Z-forming) [Punica granatum], encoded by FADX (Q84VT1)

Genes (2): FADX, TkFac

This is the pathway punicate biosynthesis

Identifier: PWY-5374
Synonyms: punicic acid biosynthesis
Pathway class: Conjugated Fatty Acid Biosynthesis
Expected taxonomic range: Magnoliopsida
Expected taxonomic range: Magnoliopsida
